NAD(+) biosynthesis in Brucella suis biovar 1 (strain 1330)

Class: Cofactor biosynthesis

Sub-pathway: nicotinate D-ribonucleotide from nicotinate
Step 1 of 1: Nicotinate phosphoribosyltransferase, gene pncB (BR0112), UniProt Q8G340, EC 6.3.4.21
  5-phospho-alpha-D-ribose 1-diphosphate + nicotinate + ATP + H2O = nicotinate beta-D-ribonucleotide + ADP + phosphate + diphosphate [RHEA:36163]
  Evidence for the pathway: by sequence model

Sub-pathway: deamido-NAD(+) from nicotinate D-ribonucleotide
Step 1 of 1: Probable nicotinate-nucleotide adenylyltransferase, gene nadD (BR1842), UniProt Q8CY36, EC 2.7.7.18
  nicotinate beta-D-ribonucleotide + ATP + H(+) = deamido-NAD(+) + diphosphate [RHEA:22860]
  Evidence for the pathway: by sequence model
